The Lipid Intermediate Transporter (Arv1) Family (TC 9.A.19)
============================================================

Transporter Classification Database family. Class 9: Incompletely Characterized Transport Systems; subclass 9.A: Recognized transporters of unknown biochemical mechanism.

Glycosylphosphatidylinositol (GPI), covalently attached to many eukaryotic proteins, not only acts as a membrane anchor but is also thought to be a sorting signal for GPI-anchored proteins that are associated with sphingolipid and sterol-enriched domains. GPI anchors contain a conserved core structure. The core structure is synthesized in two topologically distinct stages on the leaflets of the endoplasmic reticulum (ER). Early GPI intermediates are assembled on the cytoplasmic side of the ER and then are flipped into the ER lumen where a complete GPI precursor is synthesized and transferred to protein. The flipping process is predicted to be mediated by a flippase. Yeast Arv1p is required for the delivery of an early GPI intermediate, GlcN-acylPI, to the first mannosyltransferase of GPI synthesis in the ER lumen (Kajiwara et al., 2008). ARV1 deletion, and mutations in other proteins involved in GPI anchor synthesis, affect inositol phosphorylceramide synthesis as well as the intracellular distribution and amounts of sterols, suggesting a role of GPI anchor synthesis in lipid flow from the ER.

ER membrane cholesterol is maintained at an optimal concentration of ∼5 mol % by the net impact of sterol synthesis, modification, and export. Arv1p in S. cerevisiae is a key component of this homeostasis due to its probable role in intracellular sterol transport (Tong et al., 2010). Mammalian ARV1, which can fully complement the yeast lesion, encodes a ubiquitously expressed, resident ER protein. Repeated dosing of specific antisense oligonucleotides to ARV1 produced a marked reduction of ARV1 transcripts in liver, adipose, and to a lesser extent, intestine. This resulted in marked hypercholesterolemia, elevated serum bile acids, and activation of the hepatic farnesoid X receptor (FXR) regulatory pathway. Knockdown of ARV1 in murine liver and HepG2 cells was associated with accumulation of cholesterol in the ER at the expense of the plasma membrane and suppression of sterol regulatory element-binding proteins and their targets (Tong et al., 2010). Arv1 knockout mice exhibited a dramatic lean phenotype, with major reductions in white adipose tissue mass and body weight. This loss was accompanied by improved glucose tolerance, higher adiponectin levels, increased energy expenditure and greater rates of whole-body fatty acid oxidation (Lagor et al. 2015).

The ARV1-encoded protein mediates sterol transport from the endoplasmic reticulum (ER) to the plasma membrane. Yeast ARV1 mutants accumulate multiple lipids in the ER and are sensitive to pharmacological modulators of both sterol and sphingolipid metabolism. Shechtman et al. (2011) demonstrated sterol accumulation, subcellular membrane expansion, elevated lipid droplet formation, and vacuolar fragmentation in ARV1 mutants. Loss of subcellular lipid transport due to ARV1 deficiency disrupts organelle homeostasis and activates the unfolded protein response. Arv1 might regulate membrane insertion of tail-anchored proteins involved in membrane homoeostasis (Georgiev et al. 2013). ACAT-related enzyme 2 required for viability 1 (ARV1) encodes a transmembrane lipid transporter in the ER, which is presented in all eukaryotes including plants. Deficiency in ARV1 is clinically presented as autosomal recessive developmental and epileptic encephalopathy 38 (DEE38) in humans and in mice (Karabinos et al. 2022). Developmental delay, intellectual disability, seizures, walking and speech impairments, as well as with a dilated cardiomyopathy (DCM) are all symptoms.

In S. cerevisiae, ARV1 encodes a 321 amino acid transmembrane protein localized to the ER and Golgi. Arv1 cells harbor defects in sphingolipid and glycosylphosphatidylinositol biosyntheses, and may harbor sterol trafficking defects. Villasmil and Nickels (2011) determined the orientation of full-length Arv1 in the ER membrane. Although 4-6 TMSs are predicted, they concluded that the protein has a 3TMS topology. They also determined the minimal protein length required for function. Arv1 has putative lipid and glycosylphosphatidylinositol intermediate transport activities. It contains a conserved N-terminal cytosolic zinc ribbon motif known as the ARV1 homology domain, followed by multiple transmembrane regions, anchoring it in the ER. Deletion of ARV1 in yeast results in defective sterol trafficking, aberrant lipid synthesis, ER stress, membrane disorganization and hypersensitivity to fatty acids (FAs).